Organism: Homo sapiens
Source: OmniPath curated transcription factor targets

Targets, with the resources that list them (1):
- MYC (MYC proto-oncogene, bHLH transcription factor): CollecTRI, DoRothEA, DoRothEA-A, FANTOM4, GOA, HTRI, HTRIdb; PMID 19033359, 8392752

Transcription factor: NME2 (NME/NM23 nucleoside diphosphate kinase 2)
